Regulon: FadR regulon
Species: Bacillus clausii KSM-K16
Database: RegPrecise 3
Biological process: Fatty acid degradation
Effector: Palmitoyl-CoA; Oleoyl-CoA
Regulator family: TetR
Regulator locus tag: ABC2672
Regulog: FadR - Bacillales
Regulator type: Transcription factor
Regulation mode: repressor
Size: 12 genes in 4 operons
Method: comparative genomics reconstruction; positions are relative to the first gene's start codon

Regulated operons:
Operon Aflv_1606
  Site: GTGAATGATTACTCATTCAT at -38 (score 6.4)
  Aflv_1606 (ABC0525): hypothetical Zn-dependent hydrolase
Operon fadN-fadA-fadE
  Site: ATGAATGAGTGTTCATTCGG at -46 (score 5.9)
  fadN (ABC2990): Enoyl-CoA hydratase (EC 4.2.1.17) / 3-hydroxyacyl-CoA dehydrogenase (EC 1.1.1.35)
  fadA (ABC2989): 3-ketoacyl-CoA thiolase (EC 2.3.1.16)
  fadE (ABC2988): Acyl-CoA dehydrogenase (EC 1.3.99.3)
Operon fadF-mmgA-mmgB-mmgC
  Site: CTGACTGAATGCTCATTCAT at -109 (score 6.2)
  fadF (ABC3892): Fe-S oxidoreductase
  mmgA (ABC3891): Acetyl-CoA acetyltransferase (EC 2.3.1.9)
  mmgB (ABC3890): 3-hydroxybutyryl-CoA dehydrogenase (EC 1.1.1.157)
  mmgC (ABC3889): Acyl-CoA dehydrogenase, short-chain specific (EC 1.3.99.2)
Operon fadR-fadB-etfB-etfA
  Site: ATGAATGAACATTCATTCAT at -45 (score 6.8)
  fadR (ABC2672): Transcriptional regulator of fatty acids degradation, TetR family
  fadB (ABC2671): Enoyl-CoA hydratase (EC 4.2.1.17)
  etfB (ABC2670): Electron transfer flavoprotein, beta subunit
  etfA (ABC2669): Electron transfer flavoprotein, alpha subunit
